MAOB (Homo sapiens): relations recorded in KEGG
These relations were computed from reaction records, so a cited paper may support only one of the underlying steps.

MAOB catalyses a step that follows the step catalysed by DDO; GMPR; GMPR2; KYAT3; NIT2; SUOX.
MAOB catalyses a step that precedes the step catalysed by AKR1B1 [PMID 4156831, 8255365, 8920635, 9653080, 9924972, 10389141 and 7 more]; GLDC; GLO1; GPX6 [PMID 3996536, 4156831, 11134050, 16402116]; GRHPR.